Reaction: ethanol (MNXM1108092) + 2 H(+) (MNXM1) + phosphate (MNXM9) = ethyl dihydrogen phosphate (MNXM11529) + H2O (WATER)
Mass and charge balanced.
Compounds:
- ethanol (MNXM1108092; chebi:16236), C2H6O, charge 0, SMILES CCO
- H(+) (MNXM1; mnx:PROTON), H, charge 1, SMILES [H+]
- phosphate (MNXM9; chebi:43474), HO4P, charge -2, SMILES [H]OP(=O)([O-])[O-]
- ethyl dihydrogen phosphate (MNXM11529; chebi:42383), C2H7O4P, charge 0, SMILES CCOP(=O)(O)O
- H2O (WATER; mnx:WATER), H2O, charge 0, SMILES [H]O[H]

The same reaction in each source database:
- MetaCyc: ethylphosphate + H2O => phosphate + ethanol
- ModelSEED: H2O + ethylphosphate = Phosphate + Ethanol

Names: RXN-8748.c; alkaline phosphatase
EC numbers: 3.1.3.1 (alkaline phosphatase)
Source identifiers: MetaCyc RXN-8748, ModelSEED rxn25123
MetaNetX MNXR122463
